# Hyperlysinemia I, Familial (SMP0000527, PW000503)

Organism: Homo sapiens
Category: Metabolite Pathway / Disease

## Summary
Hyperlysinemia type I is a rare inherited inborn error of metabolism (IEM) of lysine metabolism. It is an autosomal recessive disorder that is caused by a defect in the alpha-aminoadipic semialdehyde synthase gene (AASS). The AASS gene encodes a bifunctional enzyme that contains lysine alpha-ketoglutarate reductase and saccharopine dehydrogenase. In hyperlysinemia type I, both enzymatic functions of AASS are defective. AASS is involved in the first two steps of the lysine degradation pathway. Lysine-alpha-ketoglutarate reductase catalyzes the metabolism of lysine to saccharopine, which is then cleaved to alpha-aminoadipic semialdehyde and glutamic acid by saccharopine dehydrogenase. Hyperlysinemia type I is characterized by elevated blood levels of the amino acid lysine, a building block of most proteins. Pipecolic acid can also be increased in serum and urine, while ornithine is typically decreased. Clinical symptoms of hyperlysinemia are highly variable. The descriptions range from symptom-free to severe developmental delay, spastic diplegia, seizures, rigidity, coma, episodic vomiting, and diarrhea. For the vast majority of people, hyperlysinemia typically causes no health problems, and most people with elevated lysine levels are unaware that they have this condition.

## Steps
1. Transport: L-Lysine [Extracellular Space] => L-Lysine [Cytoplasm]; transporter: Low affinity cationic amino acid transporter 2 (SLC7A2)
2. Transport: L-Lysine [Cytoplasm] => L-Lysine [Mitochondrion]; transporter: Mitochondrial ornithine transporter 2 (SLC25A2)
3. L-Lysine + Oxoglutaric acid + NADPH => Saccharopine + Water + NADP; catalyst: Alpha-aminoadipic semialdehyde synthase, mitochondrial (AASS); in Mitochondrion
4. NAD + Saccharopine + Water => L-Glutamic acid + Allysine + NADH; catalyst: Alpha-aminoadipic semialdehyde synthase, mitochondrial (AASS); in Mitochondrion
5. Transport: Allysine [Mitochondrion] => Allysine [Cytoplasm]
6. NAD + Water + Allysine => Aminoadipic acid + NADH; catalyst: Alpha-aminoadipic semialdehyde dehydrogenase (ALDH7A1); in Mitochondrion
7. Oxoglutaric acid + Aminoadipic acid <=> L-Glutamic acid + Oxoadipic acid; catalyst: Kynurenine/alpha-aminoadipate aminotransferase, mitochondrial (AADAT); in Mitochondrion
8. Coenzyme A + Oxoadipic acid => Carbon dioxide + Glutaryl-CoA; catalyst: Oxoglutarate dehydrogenase complex (DLST, DLD, DHTKD1); EC 1.2.4.2; in Mitochondrion
9. electron-transfer flavoprotein + Glutaryl-CoA => Carbon dioxide + Reduced electron-transfer flavoprotein + Crotonoyl-CoA; catalyst: Glutaryl-CoA dehydrogenase, mitochondrial (GCDH); EC 1.3.8.6; in Mitochondrion
10. Oxygen + L-Pipecolic acid => (S)-2,3,4,5-Tetrahydropiperidine-2-carboxylate + Hydrogen peroxide; catalyst: Peroxisomal sarcosine oxidase (PIPOX); in Peroxisome
11. Water + (S)-2,3,4,5-Tetrahydropiperidine-2-carboxylate <=> Allysine; spontaneous
12. 3-Hydroxybutyryl-CoA <=> Water + Crotonoyl-CoA; catalyst: Enoyl-CoA hydratase, mitochondrial (ECHS1); EC 4.2.1.17; in Mitochondrion
13. NAD + 3-Hydroxybutyryl-CoA => Acetoacetyl-CoA + Hydrogen Ion + NADH; catalyst: Hydroxyacyl-coenzyme A dehydrogenase, mitochondrial (HADH); EC 1.1.1.35; in Mitochondrion
14. 2 Acetyl-CoA <=> Acetoacetyl-CoA + Coenzyme A; catalyst: Acetyl-CoA acetyltransferase, mitochondrial (ACAT1); EC 2.3.1.9; in Mitochondrion

## Linked pathways
Citric Acid Cycle (SMP0000057) via Acetyl-CoA; Biotin Metabolism (SMP0000066) via L-Lysine

## Proteins
Enoyl-CoA hydratase, mitochondrial (ECHS1, P30084); Alpha-aminoadipic semialdehyde dehydrogenase (ALDH7A1, P49419); Acetyl-CoA acetyltransferase, mitochondrial (ACAT1, P24752); Peroxisomal sarcosine oxidase (PIPOX, Q9P0Z9); Hydroxyacyl-coenzyme A dehydrogenase, mitochondrial (HADH, Q16836); Kynurenine/alpha-aminoadipate aminotransferase, mitochondrial (AADAT, Q8N5Z0); Alpha-aminoadipic semialdehyde synthase, mitochondrial (AASS, Q9UDR5); Dihydrolipoyllysine-residue succinyltransferase component of 2-oxoglutarate dehydrogenase complex, mitochondrial (DLST, P36957); Mitochondrial ornithine transporter 2 (SLC25A2, Q9BXI2); Low affinity cationic amino acid transporter 2 (SLC7A2, P52569); Probable 2-oxoglutarate dehydrogenase E1 component DHKTD1, mitochondrial (DHTKD1, Q96HY7); Dihydrolipoyl dehydrogenase, mitochondrial (DLD, P09622); Glutaryl-CoA dehydrogenase, mitochondrial (GCDH, Q92947)

## Metabolites
(S)-2,3,4,5-Tetrahydropiperidine-2-carboxylate; 3-Hydroxybutyryl-CoA; Acetoacetyl-CoA; Acetyl-CoA; Allysine; Aminoadipic acid; Carbon dioxide; Coenzyme A; Crotonoyl-CoA; Glutaryl-CoA; Hydrogen Ion; Hydrogen peroxide; L-Glutamic acid; L-Lysine; L-Pipecolic acid; NAD; NADH; NADP; NADPH; Oxoadipic acid; Oxoglutaric acid; Oxygen; Reduced electron-transfer flavoprotein; Saccharopine; Water; electron-transfer flavoprotein

## References
PMID 934735, PMID 12359132, PMID 10775527, PMID 12853948, PMID 463877, PMID 20207735, PMID 17068770, PMID 8088832, PMID 12126930